Automatic matches of the figure's words to Homo sapiens gene names (unchecked): KLF4, PTEN, METTL3, IGF2BP2, CYP1A1, ALKBH5, WTAP, KLF2, FENDRR, YTHDF2, MYADM, YTHDC1, MAGED1, YTHDF1, FOXM1, DNMT3B, DNMT1, XIST, TSIX, SOD2, ELK3, BMPR2

Caption: The role of RNA methylation, DNA methylation, and demethylation in PH. (A) RNA methylation primarily affects RNA stability and gene expression. In PASMCs, hypoxia‐induced reduction of METTL3 inhibits m6A methylation, leading to cellular phenotypic shifts and pyroptosis. Additionally, hypoxia increases Alkbh5, which promotes cell migration and proliferation by destabilizing Cyp1a1 mRNA, contributing to PH. However, some studies also suggest that hypoxia‐induced upregulation of METTL3 can drive phenotypic changes. In MCT‐induced PH, elevated YTHDF1 enhances the translation of MAGED1 and FoxM1, accelerating disease progression, while YTHDF2 upregulation in PASMCs promotes proliferation via the m6A/Myadm/p21 pathway. In PAECs, TNF‐α and TGF‐β1 suppress METTL3, reducing RNA methylation and leading to vascular remodeling and phenotypic changes. Furthermore, hypoxia‐induced inhibition of FENDRR by YTHDC1 decreases DRP1 promoter methylation, promoting DRP1 expression and contributing to PH development. (B) DNA methylation and demethylation regulate key gene expression, influencing cell proliferation, phenotypic switching, and vascular remodeling. In PASMCs, methylation of the SOD2 gene suppresses its expression, leading to HIF‐1 activation and phenotypic changes, while methylation of the ELK3 gene induces mitochondrial dysfunction, further promoting cellular shifts that contribute to PH. In PAECs, hypermethylation of the BMPR2 promoter and the CTSZ gene impairs BMPR2 activity and apoptosis, facilitating vascular remodeling and disease progression. Additionally, in male PAECs, EHITSN upregulates Xist expression, altering the methylation of the Xist/Tsix locus, which reduces KLF2 expression and drives vascular remodeling, ultimately leading to PH. PASMC, pulmonary artery smooth muscle cell; PAEC, pulmonary artery endothelial cell; m6A, N6‐methyladenosine; pri‐miR, primary microRNA; PH, pulmonary hypertension; PM, particulate matter
Paper: Pulmonary Hypertension: Molecular Mechanisms and Clinical Studies. Joseph Adu‐Amankwaah, et al. MedComm (2020). 2025 Mar;6(3). PMC11892029, F3
Pathway figure: RNA methylation, DNA methylation, and demethylation in PH
